MNXR200803: fatty acid alpha-dioxygenase

Reaction: a (2R)-2-hydroperoxy fatty acid (MNXM1133145) = a 1,2-saturated fatty acid (MNXM729300) + O2 (MNXM735438)
Not balanced or not checked.
EC numbers: 1.13.11.92 (fatty acid alpha-dioxygenase)

The same reaction in each source database:
- Rhea 63508: a 1,2-saturated fatty acid + O2 = a (2R)-2-hydroperoxy fatty acid
